EC 2.3.1.20: diacylglycerol O-acyltransferase (BRENDA) (part 9 of 10)
Reaction: acyl-CoA + 1,2-diacyl-sn-glycerol = CoA + triacylglycerol

Caldo, K.M.P.; Shen, W.; Xu, Y.; Hanley-Bowdoin, L.; Chen, G.; Weselake, R.J.; Lemieux, M.J. Diacylglycerol acyltransferase 1 is activated by phosphatidate and inhibited by SnRK1-catalyzed phosphorylation (2018), Plant J., 96, 287-299 .
Organisms: Brassica napus
Protein: DGAT1 (Q9XGR5)
Natural substrates and products: acyl-CoA + 1,2-diacyl-sn-glycerol -> CoA + 1,2,3-triacylglycerol
Substrates and products: relative increase in activity of microsomal BnaDGAT1, BnaDGAT181-501, and BnaDGAT2 at different concentrations of oleoyl-CoA upon addition of 18:1/18:1-phosphatidate in the reaction mixture. BnaDGAT1 exhibits a sigmoidal response and eventual substrate inhibition with respect to increasing concentrations of oleoyl-CoA, kinetics, overview; oleoyl-CoA + 1,2-diacyl-sn-glycerol -> CoA + 1,2-diacyl-3-oleoyl-sn-glycerol (BnaDGAT1 exhibits cooperative substrate binding behavior with oleoyl-CoA. The lipidated BnaDGAT1 exhibited a sigmoidal response to increasing concentrations of oleoyl-CoA)
Activators (+): 16:0/16:0-phosphatidic acid (activated the enzyme by about 1.24fold); 16:0/18:1-phosphatidic acid (activates BnaDGAT1 by 2.4fold); 18:1/18:1-phosphatidic acid (activates BnaDGAT1 by 4.7fold); phosphatidic acid (PA, Feed-forward activation of BnaDGAT1 by phosphatidate, PA facilitates the transition of the enzyme into the more active state. PA may also relieve possible autoinhibition of BnaDGAT1 brought about by the N-terminal regulatory domain, which is shown to interact with PA. The soluble domain of BnaDGAT1 is likely to interact with the small highly charged head group of PA. 18:1/18:1-PA and 16:0/18:1-PA activated BnaDGAT1 by about 4.7fold and 2.4fold, respectively. 16:0/16:0-PA only activates the enzyme by about 1.24fold, while 18:0/18:0-PA has a minimal effect on enzyme activity. Truncated enzyme BnaDGAT11-113, comprising the N-terminus, interacts with increasing amounts of PA, allowing the soluble domain to be recovered together with the liposomes upon centrifugation)
Inhibitors (-): phosphorylation downregulates the activity of the enzyme; oleoyl-CoA (BnaDGAT1 exhibits a sigmoidal response and eventual substrate inhibition with respect to increasing concentrations of oleoyl-CoA. In the presence of phosphatidic acid (PA), the oleoyl-CoA saturation plot becomes more hyperbolic and desensitized to substrate inhibition. BnaDGAT1 is less susceptible to substrate inhibition at 0.005-0.020 mM oleoyl-CoA in the presence of 1 mg/ml BSA)
KM: kinetic analysis of lipidated BnaDGAT1. BnaDGAT1 exhibits cooperative substrate binding behavior with oleoyl-CoA
Function: metabolism (diacylglycerol acyltransferase 1 (DGAT1) catalyzes the final and committed step in the Kennedy pathway for triacylglycerol (TAG) biosynthesis); purified Brassica napus diacylglycerol acyltransferase 1 (BnaDGAT1) in n-dodecyl-beta-D-maltopyranoside micelles is lipidated to form mixed micelles. The degree of mixed micelle fluidity appears to influence acyltransferase activity. BnaDGAT1 exhibits a sigmoidal response and eventual substrate inhibition with respect to increasing concentrations of oleoyl-CoA. In the presence of phosphatidic acid (PA), the oleoyl-CoA saturation plot becomes more hyperbolic and desensitized to substrate inhibition indicating that PA facilitates the transition of the enzyme into the more active state. PA is a key effector modulating lipid homeostasis, in addition to its well recognized role in lipid signaling
Localisation: microsome
Source tissue: cell suspension culture (microspore-derived cell suspension cultures)
Post-translational modification: phosphoprotein (BnaDGAT1 has a predicted SnRK1 phosphorylation site that appears to be conserved among plant DGAT1s. This site is localized in the cytosolic loop connecting the second and third predicted transmembrane segments in the TMHMM topology, indicating that it is accessible to cytoplasmic kinases. In vitro SnRK1-catalyzed phosphorylation of BnaDGAT1 results in a decrease in BnaDGAT1 activity)
Variants: construction of truncated enzyme versions, BnaDGAT11-113 and BnaDGAT181-501. Yeast transformed with BnaDGAT181-501 with N-terminal Nub tag and SnRK1 with N-terminal Cub tag grew on selective media. Truncated enzyme BnaDGAT11-113, comprising the N-terminus, interacts with increasing amounts of PA, allowing the soluble domain to be recovered together with the liposomes upon centrifugation
Cloning: gene DGAT1, BnaDGAT1 is recombinantly expressed using a codon-optimized cDNA in Saccharomyces cerevisiae strain H1246 microsomes, recombinant expression of truncated enzyme mutants in Saccharomyces cerevisiae strain H1246 microsomes
Purification: recombinant BnaDGAT1 from Saccharomyces cerevisiae strain H1246 microsomes, purified Brassica napus diacylglycerol acyltransferase 1 (BnaDGAT1) in n-dodecyl-beta-D-maltopyranoside micelles is lipidated to form mixed micelles
Names used: BnaDGAT1; diacylglycerol acyltransferase 1

Chellamuthu, M.; Kumaresan, K.; Subramanian, S.; Muthumanickam, H. Functional analysis of sesame diacylglycerol acyltransferase and phospholipid diacylglycerol acyltransferase genes using in silico and in vitro approaches (2019), Plant Mol. Biol. Rep., 37, 146-156 .
Organisms: Sesamum indicum
Protein: DGAT1 (M1E7W9)
Natural substrates and products: acyl-CoA + 1,2-diacyl-sn-glycerol -> CoA + 1,2,3-triacylglycerol
Function: metabolism (specific role of DGAT (EC 2.3.1.20) and PDAT (EC 2.3.1.158) genes in fatty acid biosynthesis); physiological function (diacylglycerol acyltransferase (DGAT) is an acyl-CoA-dependent enzyme which converts diacylglycerol (DAG) to triacylglycerol (TAG))
Localisation: endoplasmic reticulum membrane; lipid droplet; soluble (SiDGAT1 A1 and SiDGAT1 A2 do not have any transmembrane domains)
Source tissue: tissue distribution analysis by quantitative real-time PCR; seed (highest expression of SiDGAT1 in mature seeds); seed (highest expression of SiDGAT2 in mature seeds)
Subunits: x * 37484, DGAT2, sequence calculation; x * 61936, DGAT1, sequence calculation
pI: 8.06 (sequence calculation); 9.42 (sequence calculation)
Cloning: gene SiDGAT1, DNA and amino acid sequence determination and analysis, genetic structure, phylogenetic analysis, quantitative real-time PCR expression analysis, functional recombinant expression in TAG-deficient Saccharomyces cerevisiae mutant strain H1246 and complementation, higher oil content in SiDGAT gene-transformed mutants, lipid analysis, overview; gene SiDGAT2, DNA and amino acid sequence determination and analysis, genetic structure, phylogenetic analysis, quantitative real-time PCR expression analysis, functional recombinant expression in TAG-deficient Saccharomyces cerevisiae mutant strain H1246 and complementation, higher oil content in SiDGAT gene-transformed mutants, lipid analysis, overview
Names used: DGAT1; DGAT2; diacylglycerol acyltransferase; SiDGAT1; SiDGAT2

Roesler, K.; Shen, B.; Bermudez, E.; Li, C.; Hunt, J.; Damude, H.G.; Ripp, K.G.; Everard, J.D.; Booth, J.R.; Castaneda, L.; Feng, L.; Meyer, K. An improved variant of soybean type 1 diacylglycerol acyltransferase increases the oil content and decreases the soluble carbohydrate content of soybeans (2016), Plant Physiol., 171, 878-893 .
Organisms: Corylus americana, Glycine max
Protein: DGAT1 (A0A161IUT7) [Corylus americana]; DGAT1B (I1MSF2) [Glycine max]
Natural substrates and products: acyl-CoA + 1,2-diacyl-sn-glycerol -> CoA + 1,2,3-triacylglycerol [Glycine max, Corylus americana]
Substrates and products: oleoyl-CoA + 1,2-diacyl-sn-glycerol -> CoA + 1,2-diacyl-3-oleoylglycerol (assay with radioactive oleoyl-CoA and DAG from microsome preparation of the recombinant yeast cells) [Glycine max, Corylus americana]
Function: comparison of Glycine max and Corylus americana DGAT1 sequences [Glycine max, Corylus americana]
Localisation: membrane [Glycine max, Corylus americana]; microsome [Glycine max, Corylus americana]
Source tissue: seed (developing) [Corylus americana]
Variants: a type 1 DGAT complementary DNA (cDNA) from Corylus americana is isolated, CaDGAT1, improved variants from a screened library are created, then the corresponding amino acid substitutions are made in a Glycine max type 1 DGAT. Effects on soybean oil content and composition are determined following expression of the engineered GmDGAT1 in soybean somatic embryos of either the wild-type or the engineered variants of each DGAT, effect on soybean seed composition, detailed overview [Glycine max]; the type 1 DGAT complementary DNA (cDNA) from Corylus americana is isolated, CaDGAT1, improved variants are created, library screening, and effect on Corylus americana seed composition, detailed overview. The corresponding amino acid substitutions are repeated in a Glycine max type 1 DGAT. Effects on soybean oil content and composition are determined following expression of the engineered GmDGAT1 in soybean somatic embryos of either the wild-type or the engineered variants of each DGAT, analysis of effect on soybean seed composition [Corylus americana]
Subunits: x * 61700, about, sequence calculation [Corylus americana]
pH optimum: 7.2 (assay at) [Glycine max, Corylus americana]
Temperature optimum: 25 °C (assay at) [Glycine max, Corylus americana]
pI: 8.93 (sequence calculation) [Corylus americana]
Cloning: gene DGAT1, DNA and amino acid sequence determination and analysis, sequence comparisons, recombinant expression of wild-type and mutant enzymes in Escherichia coli and Saccharomyces cerevisiae double null strain DELZTADGA1/DELTALRO1, recombinant expression of mutant CaDGAT1 in Glycine max [Corylus americana]; gene DGAT1, sequence comparisons, recombinant expression of wild-type and mutant enzymes, recombinant expression in Escherichia coli and Saccharomyces cerevisiae double null strain DELZTADGA1/DELTALRO1 [Glycine max]
Names used: CaDGAT1 [Corylus americana]; DGAT1 [Glycine max, Corylus americana]; GmDGAT1B [Glycine max]; type 1 diacylglycerol acyltransferase [Glycine max, Corylus americana]

Iskandarov, U.; Silva, J.E.; Kim, H.J.; Andersson, M.; Cahoon, R.E.; Mockaitis, K.; Cahoon, E.B. A specialized diacylglycerol acyltransferase contributes to the extreme medium-chain fatty acid content of Cuphea seed oil (2017), Plant Physiol., 174, 97-109 .
Organisms: Cuphea avigera
Protein: A0A193DVK9 (var. pulcherrima)
Natural substrates and products: acyl-CoA + 1,2-diacyl-sn-glycerol -> CoA + 1,2,3-triacylglycerol
Function: metabolism (seed-specific CpuDGAT1 is associated with medium-chain fatty acid metabolism); physiological function (the specialized diacylglycerol acyltransferase DGAT1 contributes to the extreme medium-chain fatty acid content of Cuphea seed oil)
Localisation: microsome
Source tissue: no expression of seed-specific DGAT1 in root, stem, leaf, and flower; seed (developing, seed-specific DGAT1)
Variants: among the three DGAT2-like genes, only CpuDGAT2C functionally complements TAG biosynthesis in Saccharomyces cerevisiae mutant H1246 cells. Expression of CpuDGAT1 in the TAG-deficient Saccharomyces cerevisiae mutant strain H1246. CpuDGAT1 is able to rescue lipotoxicity of Saccharomyces cerevisiae H1246 cells grown in exogenous 0.25 mM C8:0 or C10:0, but not C18:1. Seed-specific recombinant CpuDGAT1 overexpression in Camelina sativa enhances C10:0 content in Camelina seeds. Coexpression of CpuDGAT1 and CvLPAT2 promotes accumulation of 10:0 at the TAG sn-2 position. Fatty acid composition of TAG and sn-2 position of TAG in mature seeds of wild-type camelina and camelina lines engineered for expression of CvFatB1 alone or with combinations of CpuDGAT1 and CvLPAT2, overview. CpuDGAT1 and CvLPAT2 coexpression increases 10:0 accumulation in DAG, but little 10:0 accumulation is detected in phosphatidylcholine (PC). Seed phenotype analysis
Cloning: gene DGAT1, DNA and amino acid sequence determination and analysis, sequence comparison, RT-PCR expression analysis, recombinant expression in seeds of Camelina sativa. Microsomes of Camelina sativa seeds engineered for CpuDGAT1 expression display DGAT activity with 10:0-CoA and the diacylglycerol didecanoyl, that is approximately 4fold higher than that in camelina seed microsomes without CpuDGAT1, coexpression with a Cuphea viscosissima FatB thioesterase (CvFatB1) that generates 10:0 results in TAGs with nearly 15 mol% of 10:0. Recombinant expression of CpuDGAT1 and CvFatB1 with CvLPAT2, a 10:0-CoA-specific Cuphea LPAT, increases 10:0 amounts to 25 mol% in camelina seed TAG. These TAGs contain up to 40 mol% 10:0 in the sn-2 position, nearly double the amounts obtained from coexpression of CvFatB1 and CvLPAT2 alone. Although enriched in diacylglycerol, 10:0 is not detected in phosphatidylcholine in these seeds. Recombinant functional expression of CpuDGAT1 in the TAG-deficient Saccharomyces cerevisiae mutant strain H1246. CpuDGAT1 is able to rescue lipotoxicity of Saccharomyces cerevisiae H1246 cells grown in exogenous 0.25 mM C8:0 or C10:0, but not C18:1
Names used: CpuDGAT1; DGAT1; DGAT1-type enzyme; diacylglycerol acyltransferase; seed-specific DGAT1; type 1 DGAT

BRENDA reference 758047
Organisms: Brassica napus
Protein: DGAT1.a (K9LL63)
Natural substrates and products: acyl-CoA + 1,2-diacyl-sn-glycerol -> CoA + 1,2,3-triacylglycerol
Substrates and products: the acyl-CoA binding site is located at N-terminal domain of DGAT1 along amino acid residues 81 to 113; oleoyl-CoA + 1,2-dioleoyl-sn-glycerol -> CoA + 1,2,3-trioleoylglycerol; palmitoyl-CoA + 1,2-dioleoyl-sn-glycerol -> CoA + 1,2-dioleoyl-3-palmitoylglycerol
Metals and ions: Mg2+ (required)
Inhibitors (-): acyl-CoA (substrate inhibition is observed at higher concentrations of acyl-CoA); CoA (noncompetitively inhibits isozyme BnaC.DGAT1.a. The N-terminal domain of isoform BnaA.DGAT1.b can interact with acyl-CoA at a possible allosteric site, and CoA can displace the thioester); the highly disordered segment at the enzyme's N-terminus is involved in the downregulation of DGAT1 activity, suggesting the presence of an autoinhibitory motif
KM: isozyme BnaC.DGAT1.a exhibits positive cooperativity. The folded section of the enzyme is important to maintain high acyl-CoA affinity at the active site and activity. Kinetics of wild-type and enzyme mutants, Michaelis-Menten kinetic model; 0.00055 mM for oleoyl-CoA (pH 7.4, 30°C, recombinant truncated enzyme mutant BnaDGAT181-501); 0.00061 mM for oleoyl-CoA (pH 7.4, 30°C, recombinant full-length wild-type enzyme); 0.00067 mM for palmitoyl-CoA (pH 7.4, 30°C, recombinant truncated enzyme mutant BnaDGAT181-501); 0.00069 mM for palmitoyl-CoA (pH 7.4, 30°C, recombinant full-length wild-type enzyme)
Function: evolution (DGAT1 belongs to a family of enzymes named membrane-bound O-acyltransferases (MBOATs). The DGAT1 family is highly conserved. DGAT1 possesses a very hydrophilic N-terminal region corresponding to about the first 100 residues, which is followed by eight to ten predicted transmembrane segments); malfunction (BnaDGAT161-501 and BnaDGAT181-501 exhibit higher normalized specific activity compared with the full-length enzyme. Despite the lower production level of BnaDGAT161-501 and BnaDGAT181-501, these enzyme forms are able to generate TAG amounting to about 60% of the total triacylglycerol (TAG) produced by the full-length enzyme in situ. Mutant BnaDGAT1114-501, which is devoid of the entire N-terminal domain, is about 10fold less active than the full-length enzyme. The affinity of BnaDGAT1114-501 for acyl-CoA is much lower than that of the full-length BnaDGAT1 or BnaDGAT181-501. Residues 81 to 113 are important in maintaining high activity and affinity for the acyl donor at the active site); DGAT1 enzymes may be regulated through allosteric interactions. The self-association properties of DGAT1 enzymes are consistent with the fact that most allosteric enzymes exhibit quaternary structure, identification of CoA/acyl-CoA binding site in the hydrophilic N-terminal domain and specific interactions involved in CoA recognition, and analysis of structure and function of the hydrophilic N-terminal domain of Brassica napus DGAT1, overview. This domain is found to have an intrinsically disordered region (IDR) and a folded section. IDRs are recognized as important regions in proteins due to their roles in cellular signaling and regulation. The highly disordered segment is involved in the downregulation of DGAT1 activity, suggesting the presence of an autoinhibitory motif. Isozyme BnaC.DGAT1.a also exhibits positive cooperativity. The involvement of the N-terminal domain in self-association may mediate positive cooperativity. The folded section of the enzyme is important to maintain high acyl-CoA affinity at the active site and activity. The BnaDGAT1 N-terminal domain is not necessary for catalysis but contributes to modulating activity. Residues 81 to 113 are important in maintaining high activity and affinity for the acyl donor at the active site. The BnaDGAT1 N-terminal region is required for interactions leading to the dimeric enzyme form, which may allow it to partially mediate positive cooperativity through intermolecular interaction. The BnaDGAT1 N-terminal Domain is structurally flexible. The allosteric site also is needed for acyl-CoA-mediated homotropic allosteric activation; physiological function (diacylglycerol acyltransferase 1 (DGAT1) is an integral membrane enzyme catalyzing the final and committed step in the acylcoenzyme A (CoA)-dependent biosynthesis of triacylglycerol (TAG). Proposed model for BnaDGAT1 regulation involving the hydrophilic N-terminal domain (NTD), overview)
Localisation: membrane (DGAT1 has 8 to 10 transmembrane domains)
Variants: construction of several truncated enzyme versions of isozyme BnaC.DGAT1.a, BnaDGAT161-501 and BnaDGAT181-501 exhibit higher normalized specific activity compared with the full-length enzyme. Despite the lower production level of BnaDGAT161-501 and BnaDGAT181-501, these enzyme forms are able to generate TAG amounting to about 60% of the total triacylglycerol (TAG) produced by the full-length enzyme in situ. Mutant BnaDGAT1114-501,which is devoid of the entire N-terminal domain, is about 10fold less active than the full-length enzyme. The affinity of BnaDGAT1114-501 for acyl-CoA is much lower than that of the full-length BnaDGAT1 or BnaDGAT181-501. Residues 81 to 113 are important in maintaining high activity and affinity for the acyl donor at the active site
Subunits: dimer (the BnaDGAT1 N-terminal region is required for interactions leading to the dimeric enzyme form, which may allow it to partially mediate positive cooperativity through intermolecular interaction); the full-length polypeptide is predominantly well folded (about 68% alpha-helices/beta-sheets), while the N-terminal domain only has about 29% alpha-helices/beta-sheets
pH optimum: 7.4 (assay at)
Temperature optimum: 30 °C (assay at)
Cloning: isozyme BnaC.DGAT1.a, recombinant expression of wild-type and truncated mutant enzymes in Saccharomyces cerevisiae strain H1246, which is devoid of TAG biosynthesis
Names used: BnaC.DGAT1.a; BnaDGAT1; DGAT1; diacylglycerol acyltransferase 1

Tan, W.J.; Yang, Y.C.; Zhou, Y.; Huang, L.P.; Xu, L.; Chen, Q.F.; Yu, L.J.; Xiao, S. Diacylglycerol acyltransferase and diacylglycerol kinase modulate triacylglycerol and phosphatidic acid production in the plant response to freezing stress (2018), Plant Physiol., 177, 1303-1318 .
Organisms: Arabidopsis thaliana, Arabidopsis thaliana Col-0
Protein: DGAT1 (Q9SLD2) [Arabidopsis thaliana, Arabidopsis thaliana Col-0]
Natural substrates and products: acyl-CoA + 1,2-diacyl-sn-glycerol -> CoA + 1,2,3-triacylglycerol [Arabidopsis thaliana, Arabidopsis thaliana Col-0]
Function: malfunction (with or without cold acclimation, the dgat1 mutants exhibit higher sensitivity upon freezing exposure compared with the wild-type. Under cold conditions, the dgat1 mutants show reduced expression of C-REPEAT/DRE binding factor 2 and its regulons, which are essential for the acquisition of cold tolerance. Lipid profiling reveals that freezing significantly increases the levels of phosphatidic acid (PA) and diacylglycerol (DAG) while decreasing triacylglycerol (TAG) in the rosettes of dgat1 mutant plants. During freezing stress, the accumulation of PA in dgat1 mutant plants stimulates NADPH oxidase activity and enhances RbohD-dependent hydrogen peroxide production compared with the wild-type. Moreover, the cold-inducible transcripts of DGK2, DGK3, and DGK5, encoding diacylglycerol kinases, are significantly more upregulated in the dgat1 mutants than in the wild-type during cold stress. H2O2 and salicylic acid accumulate in the dgat1 mutants upon exposure to freezing temperatures. The dgat1 mutants show decreased expression of CBF2 and its target genes. Comparisons of lipid compositions and contents in wild-type and mutant leaves and seeds, phenotypes, detailed overview) [Arabidopsis thaliana]; metabolism (diacylglycerol acyltransferase and diacylglycerol kinase modulate triacylglycerol and phosphatidic acid production in the plant response to freezing stress) [Arabidopsis thaliana]; physiological function (the conversion of diacylglycerol (DAG) to triacylglycerol (TAG) by DGAT1 is critical for plant freezing tolerance, acting by balancing TAG and phosphatidic acid (PA) production in Arabidopsis thaliana) [Arabidopsis thaliana]
Expression: up-regulated (DGAT1 expression is upregulated from 3 to 96 h upon cold exposure, with levels increasing 197 and 43fold in the shoots and the roots, respectively, at 96 h) [Arabidopsis thaliana]
Localisation: membrane [Arabidopsis thaliana]
Source tissue: temporal expression pattern of DGAT1, overview. DGAT1 expression is upregulated from 3 to 96 h upon cold exposure, with levels increasing 197 and 43fold in the shoots and the roots, respectively, at 96 h [Arabidopsis thaliana]; root [Arabidopsis thaliana]; rosette leaf [Arabidopsis thaliana]; shoot [Arabidopsis thaliana]
Variants: generation of plant mutant dgat1-1 (CS3861) by methanesulfonate, and of T-DNA insertional mutant dgat1-2 (SALK_039456), phenotypes, comparison of lipid compositions and contents in wild-type and mutant leaves and seeds, detailed overview [Arabidopsis thaliana]
Cloning: gene DGAT1, quantitative RT-pCR expression analysis [Arabidopsis thaliana]
Names used: DGAT [Arabidopsis thaliana]; diacylglycerol acyltransferase [Arabidopsis thaliana]

Arisz, S.A.; Heo, J.Y.; Koevoets, I.T.; Zhao, T.; van Egmond, P.; Meyer, A.J.; Zeng, W.; Niu, X.; Wang, B.; Mitchell-Olds, T.; Schranz, M.E.; Testerink, C. Diacylglycerol acyltransferase1 contributes to freezing tolerance (2018), Plant Physiol., 177, 1410-1424 .
Organisms: Boechera stricta
Natural substrates and products: acyl-CoA + 1,2-diacyl-sn-glycerol -> CoA + 1,2,3-triacylglycerol
Function: metabolism (the primary metabolic enzyme DGAT1 catalyzes the final step in assembly of triacylglycerol (TAG) by acyl transfer from acyl-CoA to diacylglycerol); physiological function (DGAT1 confers freezing tolerance in plants by supporting SFR2 (sensitive-to-freezing2)-mediated remodeling of chloroplast membranes, recombinant overexpression of AtDGAT1 leads to increased freezing tolerance in seedlings)
Expression: up-regulated (induced expression in seedlings at low temperature, BstDGAT1 expression is highly cold-responsive and correlates with freezing tolerance in the two Boechera stricta lines)
Localisation: chloroplast; membrane
Source tissue: seedling
Variants: recombinant overexpression of AtDGAT1 leads to increased freezing tolerance in Boechera stricta seedlings, phenotypes. BstDGAT1 sequence polymorphisms in the upstream regulatory regions, the LTM allele contains several potential cis-regulatory elements involved in abiotic stress responses that are missing from SAD12 due to SNPs. Quantitative lipidomics analysis of control, cold-acclimated, and cold-acclimated freezing-treated plants, overview
Cloning: a single locus is identified that contains the gene encoding BstDGAT1, whose expression is highly cold-responsive, identification of the SKI (QTL seedling koude intolerance) locus in Boechera stricta, quantitative enzyme expression analysis
Names used: acyl-CoA:diacylglycerol O-acyltransferase1; acyl-coenzyme A:diacylglycerol acyltransferase; BstDGAT1; DGAT1; diacylglycerol acyltransferase1

Haili, N.; Louap, J.; Canonge, M.; Jagic, F.; Louis-Mondesir, C.; Chardot, T.; Briozzo, P. Expression of soluble forms of yeast diacylglycerol acyltransferase 2 that integrate a broad range of saturated fatty acids in triacylglycerols (2016), PLoS ONE, 11, e0165431 .
Organisms: Yarrowia lipolytica, Yarrowia lipolytica CLIB 122, Yarrowia lipolytica E 150
Protein: YALI0_E32769g (Q6C3R2) (i.e. Candida lipolytica) [Yarrowia lipolytica, Yarrowia lipolytica CLIB 122, Yarrowia lipolytica E 150]
Natural substrates and products: acyl-CoA + 1,2-diacyl-sn-glycerol -> CoA + 1,2,3-triacylglycerol [Yarrowia lipolytica]
Substrates and products: lauroyl-CoA + 1,2-dioleoyl-sn-glycerol -> CoA + 1,2-dioleoyl-3-lauroyl-sn-glycerol [Yarrowia lipolytica]; linoleoyl-CoA + 1,2-dioleoyl-sn-glycerol -> CoA + 1,2-dioleoyl-3-linoleoyl-sn-glycerol [Yarrowia lipolytica, Yarrowia lipolytica CLIB 122, Yarrowia lipolytica E 150]; acyl-CoA substrate specificity analysis of wild-type and mutant enzymes, overview. Dga1p enzymes can integrate saturated substrates of different length. Dga1p prefers long chain saturated acyl-CoAs as acyl donors in vitro. Also mutant Dga1pDELTA85 is less efficiently with the C12:0-CoA substrate than with longer substrates [Yarrowia lipolytica, Yarrowia lipolytica CLIB 122, Yarrowia lipolytica E 150]; oleoyl-CoA + 1,2-dioleoyl-sn-glycerol -> CoA + 1,2,3-trioleoyl-sn-glycerol [Yarrowia lipolytica, Yarrowia lipolytica CLIB 122, Yarrowia lipolytica E 150]; palmitoyl-CoA + 1,2-dioleoyl-sn-glycerol -> CoA + 1,2-dioleoyl-3-palmitoyl-sn-glycerol [Yarrowia lipolytica, Yarrowia lipolytica CLIB 122, Yarrowia lipolytica E 150]; stearoyl-CoA + 1,2-dioleoyl-sn-glycerol -> CoA + 1,2-dioleoyl-3-stearoyl-sn-glycerol (fluorescent assay method using NBD-tagged diglycerol substrate) [Yarrowia lipolytica, Yarrowia lipolytica CLIB 122, Yarrowia lipolytica E 150]
Metals and ions: Mg2+ (required) [Yarrowia lipolytica]
Inhibitors (-): niacin (a specific noncompetitive DGAT2 inhibitor. Dga1p enzyme mutant versions exhibit DGAT2 specific activity, which is inhibited by niacin. The decrease is 70% for Dga1pDELTA19 and up to 99.5% for Dga1pDELTA85) [Yarrowia lipolytica]
Function: evolution (the major triglycerol synthesizing enzyme in Yarrowia lipolytica is Dga1p which belongs to the DGAT2 family) [Yarrowia lipolytica]; the putative N-terminal transmembrane domain of Dga1p appears important, but not necessary for enzyme activity [Yarrowia lipolytica]
Localisation: membrane (the enzyme contains three putative transmembrane domains) [Yarrowia lipolytica]; topology prediction, indicating three putative transmembrane domains, hydrophobicity values [Yarrowia lipolytica]
Variants: construction of enzyme mutants Dga1pDELTA19, lacking a region predicted to be disordered, and Dga1pDELTA85, lacking the 85 N-terminal residues predicted to contain a transmembrane domain. Mutant Dga1pDELTA19 shows reduced activity compared to wild-type, while mutant Dga1pDELTA85 is inactive [Yarrowia lipolytica]
Subunits: x * 99000, mutant Dga1pDELTA19, sequence calculation, x * 90000, mutant Dga1pDELTA85, sequence calculation [Yarrowia lipolytica]
pH optimum: 7 (assay at, non-fluorescent assay) [Yarrowia lipolytica]; 7.6 (assay at, fluorescent assay) [Yarrowia lipolytica]
Temperature optimum: 31 °C (assay at) [Yarrowia lipolytica]
Cloning: gene YALI0_E32769g, sequence comparisons, recombinant expression of MBP-tagged wild-type enzyme and mutants in Escherichia coli strain BL21(DE3) pLysS [Yarrowia lipolytica]
Purification: recombinant MBP-tagged wild-type enzyme and mutants from Escherichia coli strain BL21(DE3) pLysS by amylose affinity chromatography and gel filtration [Yarrowia lipolytica]
Names used: acyl-CoA:diacylglycerol acyltransferase [Yarrowia lipolytica]; Dga1p [Yarrowia lipolytica]; DGAT [Yarrowia lipolytica]; DGAT2 [Yarrowia lipolytica]; diacylglycerol acyltransferase 2 [Yarrowia lipolytica]; YALI0E32769g [Yarrowia lipolytica]

Lazaro, B.; Villa, J.A.; Santin, O.; Cabezas, M.; Milagre, C.D.F.; de la Cruz, F.; Moncalian, G. Heterologous expression of a thermophilic diacylglycerol acyltransferase triggers triglyceride accumulation in Escherichia coli (2017), PLoS ONE, 12, e0176520 .
Organisms: Thermomonospora curvata, Thermomonospora curvata DSM 43183
Protein: Tcur_3818 (D1AD40) [Thermomonospora curvata, Thermomonospora curvata DSM 43183]
Natural substrates and products: acyl-CoA + 1,2-diacyl-sn-glycerol -> CoA + 1,2,3-triacylglycerol [Thermomonospora curvata, Thermomonospora curvata DSM 43183]
Substrates and products: docking of palmitoyl-CoA into the donor pocket of the predicted tDGAT structure shows that the palmitoyl moiety is sandwiched between alpha5 helix and the beta sheet formed by beta9 and beta10 strands [Thermomonospora curvata, Thermomonospora curvata DSM 43183]; palmitoyl-CoA + 1,2-diacyl-sn-glycerol -> CoA + 1,2-diacyl-3-palmitoyl-sn-glycerol [Thermomonospora curvata, Thermomonospora curvata DSM 43183]
Function: evolution (Thermomonospora curvata acyltransferase ACY99349 belongs to the WS/DGAT family. tDGAT contains all the conserved motifs characteristic of WS/DGAT, mainly the catalytic site 140HHaavDG146, motif I 118PLW120, and motif II 281ND282. Like in other acyl-CoA-dependent acyltransferases the catalytic motif 140HHaavDG146, in the N-terminal domain of tDGAT, is predicted to be located in the hydrophobic pocket or channel that restricts the accessibility of hydrophilic substrates) [Thermomonospora curvata]; three-dimensional model of the tDGAT protein, structure homology modeling [Thermomonospora curvata]
Expression: successful introduction of the triacylglycerol biosynthesis pathway in gamma-proteobacteria, in an industrially appropriate microorganism, method development and optimization, overview. tDGAT is associated with the lipids accumulated in recombinant Escherichia coli cells. Optimization of fluorescence techniques for the detection of in situ TAG accumulation, Nile Red staining [Thermomonospora curvata]
Localisation: membrane [Thermomonospora curvata]
Source tissue: strain DSM 43183 shows an optimal growing temperature of 50°C [Thermomonospora curvata]
Subunits: x * 51720, tDGAT, sequence calculation [Thermomonospora curvata]; three-dimensional model of the tDGAT protein, structure homology modeling. tDGAT is predicted to have an acyl-CoA-dependent acyltransferase fold, with two domains connected by a helical linker. The core of the predicted N-terminal domain contains a four-stranded mixed sheet (beta2, beta5, beta6 and beta7) surrounded by three alpha-helices (alpha2, alpha4 and alpha5). The core of the predicted C-terminal domain consists of a five-stranded mixed sheet (beta8, beta9, beta10, beta11 and beta12) and five alpha-helices (alpha9, alpha10, alpha11, alpha13 and alpha14) covering the external face of the mixed sheet [Thermomonospora curvata]
pI: 6.44 (sequence calculation) [Thermomonospora curvata]
Cloning: gene Tcur_3818, DNA and amino acid sequence determination and analysis, recombinant expression of DGAT in Escherichia coli triggering rapid triglyceride accumulation in Escherichia coli. tDGAT is associated with the lipids accumulated in recombinant Escherichia coli cells [Thermomonospora curvata]
Application: biotechnology (WS/DGAT might have possible additional specificities, making it highly attractive for biotechnological applications such as biodiesel production) [Thermomonospora curvata]
Names used: ACY99349 [Thermomonospora curvata]; DGAT [Thermomonospora curvata]; diacylglycerol acyltransferase [Thermomonospora curvata]; cf. EC 2.3.1.75 [Thermomonospora curvata]; Tcur_3818 [Thermomonospora curvata]; tDGAT [Thermomonospora curvata]; wax ester synthase/triacylglycerol:acylCoA acyltransferase [Thermomonospora curvata]; WS/DGAT [Thermomonospora curvata]